microRNA: hsa-miR-1273g-5p
Species: Mus musculus
Database: miRTarBase
Content: experimentally tested microRNA to target interactions; genes are those of the organism named

Weak evidence from HITS-CLIP聽, PMID 24038734 (1):
Prkx
